Text mining of the figure suggests these Homo sapiens genes: TRBV20OR9-2, TRA, TRB, TRD, TRG, CD247, CD3D, CD3E, CD3G, FOXP3, PTK2, NFKB1, YAP1, KLRK1, COL6A1, COL6A2, COL6A3, COL6A5, COL6A6, COL7A1, COL8A1, COL8A2, COL9A1, COL9A2, COL9A3, COL10A1, COL11A1, COL11A2, COL12A1, COL13A1, COL14A1, COL15A1, COL16A1, COL17A1, COL18A1, COL19A1, COL20A1, COL21A1, COL22A1, COL23A1, COL24A1, COL25A1, COL26A1, COL27A1, COL28A1, COL1A1, COL1A2, COL4A1, COL4A2, COL4A3, COL4A4, COL4A5, COL4A6, COL5A1, COL5A2, COL5A3

Caption: Effects of mechanical forces on various immune cells in TME. (A) The activation of T cells depends on the adhesion of T cells to antigen presenting cells (APC). In addition, the mechanical force exerted on the T cell receptor (TCR) may promote a conformational change in TCR/CD3 complex, thus activating T cells and signaling pathways. (B) B cell receptors (BCRs) sense the chemical and physical characteristics of antigens. Mechanical force induces more sensitive to the activation of IgG-BCR–expressing memory B cells. This mechanism is achieved by enriching the important signal transduction phospholipid PI(4,5)P2 through the positively charged IgG tail of the plasma membrane tethered in quiescent B cells, thus promoting the activation of IgG BCR. (C) Mechanical stretching (MS) enhances M1 polarization and anticancer effects. Specifically, MS promotes tumoricidal polarization of M1 macrophages through the FAK/NF-κB signaling pathway. In addition, YAP senses the hardness of the surrounding matrix and stimulates macrophages to transform into the immunosuppressive M2 type, which secretes many immunosuppressive factors. (D) In NK cell antitumor immunotherapy, one of the most relevant NK cell activation receptors is NKG2D, which recognizes 8 different NKG2D ligands (NKG2DL). NKG2D, under the influence of mechanical forces, can distinguish among ligands and thus induce different NK activities. (E) The complete ECM component high molecular weight hyaluronic acid (HMW-HA) has a role in actively maintaining immune tolerance. HMW-HA promotes in vitro persistence of Foxp3, a key transcription factor for Tregs. HMW-HA also actively promotes the function of CD4+CD25+ Tregs. (F) Col1 associates with tumor tissue, thus generating a biophysically “rigid” microenvironment around cancer cells that promotes cell migration, and induces cancer cell proliferation and survival. High collagen deposition in the TME increases tumor density and thus alters mechanical properties. These alterations increase solid stress, interstitial fluid pressure, and hardness in tumors, and together lead to changes in tissue microstructure. (G) The fibroblast matrix and the associated ECM around the tumor provide physical constraints on infiltrating DCs. Mechanical forces are ubiquitous in organisms, and fluid shear stress regulates the movement patterns of DCs.
Paper: Targeted mechanical forces enhance the effects of tumor immunotherapy by regulating immune cells in the tumor microenvironment. Pengfei Zhu, et al. Cancer Biol Med. 2023 Jan 15;20(1):44-55. PMC9843446, F4
Pathway figure: Targeted mechanical forces enhance the effects of tumor immunotherapy by regulating immune cells in the tumor microenvironment
